Caption: Schematic of amyloid precurser protein metabolism, from which amyloid β peptide can be produced. The amyloid precurser protein (APP) amino acid sequence is given in the single letter code with the boxed sequence representing the amyloid β peptide (Aβ). The red arrows denoted by β and γ represent the major β- and γ-secretase cleavage sites on APP from which Aβ is produced in the amyloidogenic pathway. The green arrow denoted by α pointing to the highlighted lettering shows the vicinity of the major α-secretase site on APP, which precludes the formation of APP in the anti-amyloidogenic pathway. The blue arrows labelled ACE show the proposed amino acids that are involved in (anti-amyloidogenic denoted by a question mark) ACE-mediated cleavage of Aβ, which were suggested to be either Asp7-Ser8 based on the detection of Aβ8–40 fragments or Arg5-His6 [,]. Interestingly, isomerisation (that is, having the same molecular formula but having a different structure and sometimes different properties) of the Asp7 (isoAsp7) residue of Aβ, a common age-related and possible conformational modification that is more prevalent in Alzheimer's disease (AD), resulted in more efficient cleavage than the non-modified Asp7 in vitro. It has thus been suggested that the main cleavage site of angiotensin-1 converting enzyme could be Arg5-His6 and the identification of Aβ8–40 cleavage products detected previously might be the result of subsequent hydrolysis of Aβ6–40 fragments. The blue horizontal arrows of different sizes and pointing in opposite directions indicate that the majority of APP processing throughout a lifetime is anti-amyloidogenic but that in AD there is evidence of some increased amyloidogenic processing (denoted by the dashed arrow). Negative effects on the cholinergic pathway resulting from Aβ activity are shown, as are reported complex feedbacks between cholinergic receptors and APP processing (see [] for a review). ChAT, choline acetyltransferase.
Paper: Angiotensins and Alzheimer's disease: a bench to bedside overview. Patrick G Kehoe. Alzheimers Res Ther. 2009;1(1):3-3. PMC2719108, F1
Pathway figure: Schematic of amyloid precurser protein metabolism, from which amyloid B peptide can be produced
